L-arabinose degradation via L-ribulose in Staphylococcus saprophyticus subsp. saprophyticus (strain ATCC 15305 / DSM 20229 / NCIMB 8711 / NCTC 7292 / S-41)

Class: Carbohydrate degradation

Sub-pathway: D-xylulose 5-phosphate from L-arabinose (bacterial route)
Step 2 of 3: Ribulokinase 1, gene araB1 (SSP0563), UniProt Q49ZR6, EC 2.7.1.16
  D-ribulose + ATP = D-ribulose 5-phosphate + ADP + H(+) [RHEA:17601]
  L-ribulose + ATP = L-ribulose 5-phosphate + ADP + H(+) [RHEA:22072]
  Evidence for the pathway: by sequence model
Step 2 of 3: Ribulokinase 2, gene araB2 (SSP2178), UniProt Q49V87, EC 2.7.1.16
  D-ribulose + ATP = D-ribulose 5-phosphate + ADP + H(+) [RHEA:17601]
  L-ribulose + ATP = L-ribulose 5-phosphate + ADP + H(+) [RHEA:22072]
  Evidence for the pathway: by sequence model
